# TNFAIP1
Type: protein
Organism: Homo sapiens
Identifier: Q13829
Protein name: BTB/POZ domain-containing adapter for CUL3-mediated RhoA degradation protein 2

Curated causal relations that act on it:
1. CUL3 (Cullin-3) up-regulates the activity of TNFAIP1 by binding.
  Evidence (PMID 19782033; Homo sapiens): BACURDs form ubiquitin ligase complexes, which selectively ubiquitinate RhoA, with Cul3. Our studies reveal a previously unknown mechanism for controlling RhoA degradation and regulating RhoA function in various biological contexts, which involves a Cul3/BACURD ubiquitin ligase complex.
2. CSNK2A1 (Casein kinase II subunit alpha) up-regulates TNFAIP1 by phosphorylation at Ser280 (SRSQASPsEDEETFE).
  Evidence (PMID 19851886; Homo sapiens, HeLa cell): It was demonstrated that ck2 could phosphorylate tnfaip1 in vitro and in vivo, which facilitated the distribution of tnfaip1 in nucleus and enhanced its interaction with pcna. It is suggested that the phosphorylation of tnfaip1 may be required for its functions.